# PYROXD1
Organism: Homo sapiens
Identifier: Q8WU10
Protein name: tRNA ligase complex-associated NAD(P)H dehydrogenase PYROXD1

Regulation collected from pathway and interaction resources:
Binding partners, no direction known: UPRT [HPRD, HuRI, IntAct, SPIKE; PMID 16189514, 25416956, 31515488, 32296183]

Intercellular roles and location: intracellular